Pathway figure: Metabolic reconstruction of the Bathymodiolus symbiont
Paper: Abundant toxin-related genes in the genomes of beneficial symbionts from deep-sea hydrothermal vent mussels. Lizbeth Sayavedra, et al. eLife. 2015;4:e07966. PMC4612132, SF2_3

Caption: Key metabolic pathways were inferred from genomic information using Pathway Tools (). Red stars indicate that the gene was not found in the B. sp. symbiont genome, and blue stars indicate that the gene was not found in BazSymB, but was found in BazSymA, both symbionts of B. azoricus. Red arrow indicates a missing enzyme that could be replaced with an alternative reaction. Green arrow indicates an inorganic pyrophosphate-dependent step in the modified version of the Calvin cycle. Nar = nitrate reductase; Nir = nitrite reductase; Nor = nitric oxide reductase; Hup = membrane-bound hydrogenase; SOX = sulfur oxidation; rDSR = reverse dissimilatory sulfite reductase; Sqr = sulfide-quinone reductase; Apr = adenylsulfate reductase; SAT = sulfate adenyltransferase; P = phosphate; BP = biphosphate; COX = cytochrome c oxidase; Gln = glutamine; Arg = arginine; Pro = proline; Met = methionine; Lys = lysine; Thr = threonine; Ile = isoleucine; PPi = inorganic pyrophosphate; PPase = soluble pyrophosphatase; SS = secretion system.DOI: http://dx.doi.org/10.7554/eLife.07966.008
